OptFlux repository model iCyj826: Ethylbenzene degradation
Organism: an organism that the file does not name
1 reaction and 1 gene.
The model file names no subsystems; reactions are grouped by the subsystem or pathway that their identifiers have in BiGG, VMH, KEGG or MetaCyc, so a group may be only a fragment of its pathway.

1. rxn03796, EC 2.3.1.16
   CoA + Benzoyl acetyl-CoA <-> Acetyl-CoA + Benzoyl-CoA  (cytosol)
   Genes: Cyan7822_1326